Candidate Homo sapiens genes, from OCR of the figure and alias matching: IRF3, GSDME, CGAS

Caption: Scheme illustrating the synthesis of A@MCP nanoparticles and their mechanism of action, which induces pyroptosis and activates the cGAS-STING pathway to potentiate antitumor immunity and enhance the efficacy of radioimmunotherapy.In the acidic tumor microenvironment, A@MCP nanoparticles release Ca²⁺, Mn²⁺, and the demethylating agent Azacitidine. Azacitidine upregulates GSDME expression, enabling caspase-3-mediated pyroptosis upon calcium overload-induced mitochondrial damage. Pyroptosis releases mtDNA, which activates the cGAS-STING pathway, with Mn²⁺ acting as a potent STING agonist to amplify TBK1/IRF3 phosphorylation and type I interferon production. This dual activation synergizes with radiotherapy to promote DC maturation and CTL priming, overcoming immunosuppression
Paper: Leveraging the crosstalk between cGAS-STING and pyroptosis by nanomedicine to enhance antitumor immunity. Yumin Wang, et al. J Nanobiotechnology. 2026;24(NA). PMC13227771, F9
Pathway figure: Scheme illustrating the synthesis of A@MCP nanoparticles and their mechanism of action, which induces pyroptosis and activates the cGAS-STING pathway to potentiate antitumor immunity and enhance the efficacy of radioimmunotherapy
